Regulator: NASP (nuclear autoantigenic sperm protein)
Species: Homo sapiens
Database: CollecTRI2
Regulator class: candidate transcription cofactor
Content: signed links from curated resources and from text mining of abstracts (ExTRI2); counts in brackets are statements of an increase or a decrease

Activated targets (2):
- DNAH8 (dynein axonemal heavy chain 8): ExTRI2 (2 up, 0 down); PMID 15533935
- HSPA2 (heat shock protein family A (Hsp70) member 2): ExTRI2; PMID 19553603

Repressed targets (4):
- TRAF6 (TNF receptor associated factor 6): ExTRI2; PMID 19439102
- E2F8 (E2F transcription factor 8): ExTRI2; PMID 19439102
- TP53 (tumor protein p53): ExTRI2 (0 up, 2 down); PMID 19439102, 24474797
- MUC5AC (mucin 5AC, oligomeric mucus/gel-forming): ExTRI2; PMID 36012669

Targets with no sign in the literature, given a positive sign by the database's default rules (2):
- BACH2 (BACH transcriptional regulator 2): ExTRI2; PMID 30076957
- RUNX1T1 (RUNX1 partner transcriptional co-repressor 1): ExTRI2; PMID 30076957
